Curated lipid reactions of one Mycobacterium tuberculosis H37Rv enzyme (SwissLipids):

- di-(9Z)-octadecenoylglycerol + (9Z)-octadecenoyl-CoA => CoA + 1,2,3-tri-(9Z-octadecenoyl)-sn-glycerol [RHEA:45781]

This is tgs3 (Probable diacyglycerol O-acyltransferase tgs3, P9WKC5), Mycobacterium tuberculosis H37Rv.